Pathway figure: Inflammasomes in Cancer Progression and Anti-Tumor Immunity
Paper: Inflammasomes in Cancer Progression and Anti-Tumor Immunity. Sebastian Lillo, et al. Front Cell Dev Biol. 2022;10:839041. PMC9065266, F3
Possible Homo sapiens genes, matched automatically to the figure's text: NLRP3, FAS, NLRP6, NLRC4, AIM2, IFNG, TAM, GSDMD, ZEB1, GSDMC, TNF

Caption: Anti-tumoral functions of the inflammasome pathway. (A) The inflammasome can suppress tumor cell proliferation and promotes tissue homeostasis and cell differentiation. (B) Inflammasome activation favors anti-tumor immunity by enhancing NK and CD8 T cell tumorilytic activities. This is primarily mediated by IL-18. Inflammasome triggers enhance the efficacy of immune checkpoint inhibitors. (C) Pyroptotic cell death downstream of inflammasome activation establishes an immunogenic environment through the release of several DAMPs and immunostimulatory molecules. Pyroptosis is initiated by caspase-dependent processing of gasdermins that form pores leading to osmotic lysis of the cell. Certain chemotherapies induce toxicities because of pyroptotic death of healthy cells through gasdermins E cleavage by caspase-3.
